oleanolate-3-beta-D-glucuronoside-(3,1)-galactoside-(4,1)-glucoside (cpd25694) in ModelSEED biochemistry

formula C48H74O19, charge -2, mass 956.0; SMILES CC1(C)CC[C@]2(C(=O)[O-])CC[C@]3(C)C(=CC[C@@H]4[C@@]5(C)CC[C@H](O[C@@H]6O[C@H](C(=O)[O-])[C@@H](O[C@@H]7O[C@H](CO)[C@@H](O)[C@H](O)[C@H]7O)[C@H](O[C@@H]7O[C@H](CO)[C@H](O)[C@H](O)[C@H]7O)[C@H]6O)C(C)(C)[C@@H]5CC[C@]43C)[C@@H]2C1; InChIKey IKLJZXPOWHPNML-WCRAFUTRSA-L

MetaCyc CPD-9469

Formed in:
- oleanolate 3-beta-D-glucuronoside-(3,1)-galactoside + UDP-GLUCOSE <=> UDP + H+ + oleanolate-3-beta-D-glucuronoside-(3,1)-galactoside-(4,1)-glucoside (rxn25299, EC 2.4.1.-)
- UDP-glucose + oleanolate 3-beta-D-glucuronoside-(3,1)-galactoside <=> UDP + H+ + oleanolate-3-beta-D-glucuronoside-(3,1)-galactoside-(4,1)-glucoside (rxn37391, EC 2.4.1.-)
Consumed in:
- oleanolate-3-beta-D-glucuronoside-(3,1)-galactoside-(4,1)-glucoside + UDP-GLUCOSE <=> UDP + oleanolate-3-beta-D-glucuronoside-(3,1)-galactoside-(4,1)-glucoside-28-glucoside (rxn25295, EC 2.4.1.-)
- UDP-glucose + oleanolate-3-beta-D-glucuronoside-(3,1)-galactoside-(4,1)-glucoside <=> UDP + oleanolate-3-beta-D-glucuronoside-(3,1)-galactoside-(4,1)-glucoside-28-glucoside (rxn37389, EC 2.4.1.-)